#; rocG

Organism: Bacillus subtilis 168
Source: DBTBS 4.1

Genes; Synonyms; Direction; Genome position; function, COG ID and conserved groups, where given
rocG; ipa-75d; -; 3880740..3882014; COG0334E; gudB-BAC
Operon evidence: Genome analysis
Reference: Belitsky BR & Sonenshein AL (1999)
Comments:
Binding factor
Regulation; Location; Absolute position; Binding seq.(cis-element); Experimental evidence
RocR; Positive; downstream of rocG; 3880707..3880730; CCTCCGCAAAATAATTTTGCATTT
Belitsky BR & Sonenshein AL (1999): RG DP Ali NO, et al. (2003): FT DP
RocR; Positive; downstream of rocG; 3880658..3880686; AAAACGCAAAATAAATTTGCGTTCAAGAT
Belitsky BR & Sonenshein AL (1999): RG DP Ali NO, et al. (2003): FT DP
SigL; Promoter; -34:+8; 3882094..3882135; CAAAAGCTGGTACGGATCTTGCATGATGATAAGGGTGAATCC
Belitsky BR & Sonenshein AL (1999): PE
Spo0A; ND; ND; ND; ND
Molle V, et al. (2003): GS CH
Terminator sequence; Absolute position; Position from stop codon; Free energy [kcal/mol]
Downstream of
CCTCCGCAAAATAATTTTGCATTTGTTTTTTGCGTA >>>>>> <<<<<<
rocG
